EC 4.4.1.14: 1-aminocyclopropane-1-carboxylate synthase (BRENDA) (part 3 of 4)
Reaction: S-adenosyl-L-methionine = 1-aminocyclopropane-1-carboxylate + methylthioadenosine

Protein in Dianthus caryophyllus: Excerea [Yangkhamman 2007]; gene DcACS1, several cultivars [Kosugi 2014]
Natural substrates and products in Dianthus caryophyllus: S-adenosyl-L-methionine -> 1-aminocyclopropane-1-carboxylate + methylthioadenosine [Kosugi 2014]
Substrates and products in Dianthus caryophyllus: S-adenosyl-L-methionine -> 1-aminocyclopropane-1-carboxylate + methylthioadenosine [Yangkhamman 2007]
Cofactors in Dianthus caryophyllus: pyridoxal 5'-phosphate [Kosugi 2014]
Inhibitors (-) in Dianthus caryophyllus: 2-aminooxyisobutyric acid (75% inhibition at 1.1 mM. The compound's action resembles aminooxyacetic acid. The inhibitor significantly increases the vase life of cut flowers by highly reducing the ethylene production through inhibition of the enzyme) [Kosugi 2014]
KM in Dianthus caryophyllus: 0.056 mM for S-adenosyl-L-methionine (recombinant enzyme, pH 8.5, 30°C) [Kosugi 2014]
Function in Dianthus caryophyllus: metabolism (the enzyme is important in ethylene production) [Kosugi 2014]
Source tissue in Dianthus caryophyllus: flower (petal) [Yangkhamman 2007]; flower [Kosugi 2014]
pH optimum in Dianthus caryophyllus: 8.5 (assay at) [Kosugi 2014]
Temperature optimum in Dianthus caryophyllus: 24 °C (highest enzyme activity in petals at day 10 after cutting) [Yangkhamman 2007]; 30 °C (assay at) [Kosugi 2014]
Cloning in Dianthus caryophyllus: gene DcACS1, recombinant expression in Escherichia coli [Kosugi 2014]
Purification in Dianthus caryophyllus: by centrifugation and Sephadex G-25 column chromatography [Yangkhamman 2007]
Application in Dianthus caryophyllus: agriculture (ethylene production in cut carnation flowers cv. Excerea is suppressed by high-temperatures because of inhibition of ACC synthase, no ethylene production detected in flowers kept at 32°C, climacteric ethylene production observed during days 9-12 in flowers kept at 24°C) [Yangkhamman 2007]
Names used in Dianthus caryophyllus: 1-aminocyclopropane-1-carboxylate synthase [Yangkhamman 2007]; ASC [Yangkhamman 2007]; DC-ACS1 [Yangkhamman 2007]; DC-ACS2 [Yangkhamman 2007]; S-adenosyl-L-methionine methylthioadenosine-lyase [Yangkhamman 2007]; ACC synthase [Kosugi 2014]; ACS [Kosugi 2014]

Protein in Pyrus pyrifolia: Asian pear [Itai 2008]; pPPACS3 (Q9SXN9) (cv.Whangkeumbae, gene PpACS1a) [Shi 2014]; ACS1 (H6WRD6) [Shi 2016a]
Substrates and products in Pyrus pyrifolia: S-adenosyl-L-methionine -> 1-aminocyclopropane-1-carboxylate + methylthioadenosine [Shi 2016a]
Cofactors in Pyrus pyrifolia: pyridoxal 5'-phosphate [Shi 2014]
Function in Pyrus pyrifolia: evolution (the enzyme belongs to type-1 subfamily of plant 1-aminocyclopropane-1-carboxylate synthases) [Shi 2014]; physiological function (the enzyme might be involved in fruit ripening and in response to salicylic acid, indole-3-acetic acid, and disease) [Shi 2014]
Expression in Pyrus pyrifolia: up-regulated (the PpACS1a gene expression is regulated by salicylic acid and indole-3-acetic acid in fruits and during fruit ripening) [Shi 2014]
Source tissue in Pyrus pyrifolia: fruit [Itai 2008, Shi 2014]; anther (high expression level) [Shi 2014]; leaf [Shi 2014]; no activity in root and petals, expression profiling, overview [Shi 2014]; anther [Shi 2016a]; leaf (preferential expression) [Shi 2016a]; no expression in fruit [Shi 2016a]; shoot (low expression level) [Shi 2016a]
Cloning in Pyrus pyrifolia: gene PpACS1a, DNA and amino acid sequence determination and analysis, sequence comparisons and phylogenetic analysis, real-time quantitative PCR expression analysis [Shi 2014]
Names used in Pyrus pyrifolia: ACC synthase [Itai 2008, Shi 2014]; ACS1 (isozyme) [Itai 2008]; ACS2 (isozyme) [Itai 2008]; ACS [Shi 2014]; ACS1 [Shi 2016a]

Protein in Gossypium hirsutum: ACCS-1 (A9NIT9) (cv lumian 22) [Wang 2007]; ACS (A2IBN7) (cv Xuzhou 142, isoform ACS2) [Wang 2011]
Substrates and products in Gossypium hirsutum: S-adenosyl-L-methionine -> 1-aminocyclopropane-1-carboxylate + methylthioadenosine [Wang 2007, Wang 2011]
Specific activity in Gossypium hirsutum: 1.85 µmol/min/mg (pH 7.5, 30°C, native enzyme) [Wang 2011]; 2.78 µmol/min/mg (pH 7.5, 30°C, enzyme phosphorylated by CPK1) [Wang 2011]
Function in Gossypium hirsutum: physiological function (cotton ACS2 interacts with Ca2+-dependent protein kinase CPK1. Phosphorylated ACS2 shows significantly increased ACS activity, leading to elevated ethylene production) [Wang 2011]
Source tissue in Gossypium hirsutum: leaf (of the seedling) [Wang 2007]
Post-translational modification in Gossypium hirsutum: phosphoprotein (cotton ACS2 interacts with Ca2+-dependent protein kinase CPK1. Bacterially expressed and purified recombinant ACS2 is phosphorylated by CPK1 in vitro and residue S460 is a possible phosphorylation site for CPK1. Phosphorylated ACS2 shows significantly increased ACS activity, leading to elevated ethylene production) [Wang 2011]
Variants in Gossypium hirsutum: S460G (level of CPK1 phosphorylation is significantly decreased) [Wang 2011]; S460G/S478A/S481A/S486A (level of CPK1 phosphorylation is significantly decreased) [Wang 2011]; S478A/S481A/S486A (CPK1 phosphorylation efficiency does not significantly change compared to wild-type) [Wang 2011]
Subunits in Gossypium hirsutum: x * 57000, SDS-PAGE, x * 57900, calculated [Wang 2011]
Molecular weight in Gossypium hirsutum: 57000 Da (x * 57000, SDS-PAGE, x * 57900, calculated) [Wang 2011]; 57900 Da (x * 57000, SDS-PAGE, x * 57900, calculated) [Wang 2011]
Cloning in Gossypium hirsutum: into Escherichia coli, PMD18-T vector for sequencing [Wang 2007]; expression in Escherichia coli [Wang 2011]
Purification in Gossypium hirsutum: recombinant protein [Wang 2011]
Application in Gossypium hirsutum: agriculture (1-aminocyclopropane-1-carboxylate synthase is the rate-limiting enzyme in ethylene biosynthesises, its mRNA expression is induced by abiotic factors like wounding, treatment with abscisic acid, and CuCl2) [Wang 2007]
Names used in Gossypium hirsutum: 1-aminocyclopropane-1-carboxylate synthase [Wang 2007]; GhACS1 [Wang 2007]; S-adenosyl-L-methionine methylthioadenosine-lyase [Wang 2007]

Protein in Solanum tuberosum: studied in [Jakubowicz 2002, Kim 2008]
Natural substrates and products in Solanum tuberosum: S-adenosyl-L-methionine -> 1-aminocyclopropane-1-carboxylate + methylthioadenosine [Jakubowicz 2002]
Cofactors in Solanum tuberosum: pyridoxal 5'-phosphate [Jakubowicz 2002]
Activators (+) in Solanum tuberosum: increased enzyme activity after wounding of the potatoe [Kim 2008]
Source tissue in Solanum tuberosum: flower [Kim 2008]; leaf [Kim 2008]; root [Kim 2008]; stem [Kim 2008]; stolon [Kim 2008]; tuber [Kim 2008]
Subunits in Solanum tuberosum: x * 50200, isoenzyme ACS2 [Jakubowicz 2002]; x * 52900, iosenzymes ACS1A and ACS1B [Jakubowicz 2002]
Molecular weight in Solanum tuberosum: 50200 Da (x * 50200, isoenzyme ACS2) [Jakubowicz 2002]; 52900 Da (x * 52900, iosenzymes ACS1A and ACS1B) [Jakubowicz 2002]
pI in Solanum tuberosum: 5.74 (isoenzyme ACS2) [Jakubowicz 2002]; 7.86 (isoenzyme ACS1A) [Jakubowicz 2002]; 8.23 (isoenzyme ACS1B) [Jakubowicz 2002]
Names used in Solanum tuberosum: ACS [Jakubowicz 2002, Kim 2008]; ACC synthase [Kim 2008]; aminocyclopropane-2-carboxylic acid synthase [Kim 2008]

Protein in Oryza sativa: studied in [Cohen 1987, Jakubowicz 2002]; ACS is encoded by a multigen family, consisting of at least five members [Zhou 2002]; ACS1 (Q10DK7) [Yao 2007]
Natural substrates and products in Oryza sativa: S-adenosyl-L-methionine -> 1-aminocyclopropane-1-carboxylate + methylthioadenosine [Jakubowicz 2002, Zhou 2002]
Substrates and products in Oryza sativa: S-adenosyl-L-methionine -> 1-aminocyclopropane-1-carboxylate + methylthioadenosine [Yao 2007]
Cofactors in Oryza sativa: pyridoxal 5'-phosphate [Jakubowicz 2002, Zhou 2002]
Post-translational modification in Oryza sativa: putative phosphorylation of the C-termini of ACS may promote interaction between ACS and 14-3-3 and may inhibit binding to ETO1 proteins, resulting in 1-aminocyclopropane-1-carboxylate and ethylene synthesis [Yao 2007]
Subunits in Oryza sativa: x * 53100, iosenzyme ACS1 [Jakubowicz 2002]
Molecular weight in Oryza sativa: 160000 gel filtration [Cohen 1987]; 53100 Da (x * 53100, iosenzyme ACS1) [Jakubowicz 2002]
pI in Oryza sativa: 8.2 (isoenzyme ACS1) [Jakubowicz 2002]
Cloning in Oryza sativa: into the pGBKT7 in yeast [Yao 2007]
Application in Oryza sativa: agriculture (ethylene governs both development and stress responses throughout plant development, the mechanism by which plants regulate ethylene biosynthesis is unclear, 14-3-3 proteins are required to cause a change in ACS function after phosphorylation) [Yao 2007]
Names used in Oryza sativa: ACS [Jakubowicz 2002, Zhou 2002]; ACC synthase [Zhou 2002]; 1-aminocyclopropane-1-carboxylate synthase [Yao 2007]; OsACS1 [Yao 2007]; S-adenosyl-L-methionine methylthioadenosine-lyase [Yao 2007]
Organism in Oryza sativa: deepwater rice [Cohen 1987]

Protein in Hevea brasiliensis: A0A0U1ZAV5, A0A0U1ZDW5, A0A0U1ZF86 (A0A0U1ZAV5: isoform ACS6; A0A0U1ZDW5: isoform ACS7; A0A0U1ZF86: isoform ACS1) [Zhu 2015]
Source tissue in Hevea brasiliensis: bark [Zhu 2015]; flower [Zhu 2015]; leaf [Zhu 2015]; root [Zhu 2015]
Subunits in Hevea brasiliensis: x * 54200, calculated from sequence [Zhu 2015]; x * 49180, calculated from sequence [Zhu 2015]; x * 49250, calculated from sequence [Zhu 2015]; x * 52660, calculated from sequence [Zhu 2015]; x * 54050, calculated from sequence [Zhu 2015]; x * 54430, calculated from sequence [Zhu 2015]; x * 54600, calculated from sequence [Zhu 2015]
pI in Hevea brasiliensis: 5.6 (calculated from sequence) [Zhu 2015]; 5.7 (calculated from sequence) [Zhu 2015]; 6.4 (calculated from sequence) [Zhu 2015]; 7.2 (calculated from sequence) [Zhu 2015]; 8.9 (calculated from sequence) [Zhu 2015]

Protein in Malus sylvestris: apple [Yip 1990, White 1994, Yip 1991]
Natural substrates and products in Malus sylvestris: S-adenosyl-L-methionine -> 1-aminocyclopropane-1-carboxylate + methylthioadenosine (biosynthesis of ethylene: plant hormone) [Yip 1990, White 1994]
Cofactors in Malus sylvestris: pyridoxal 5'-phosphate (active site lysine binds pyridoxal 5'-phosphate) [Yip 1990]; pyridoxal 5'-phosphate [White 1994]
Inhibitors (-) in Malus sylvestris: S-adenosyl-L-methionine [Yip 1990, Yip 1991]
KM in Malus sylvestris: 0.012 mM for S-adenosyl-L-methionine [White 1994]
Specific activity in Malus sylvestris: 1.7 µmol/min/mg [Yip 1991]
Source tissue in Malus sylvestris: fruit [Yip 1990, Yip 1991]
Variants in Malus sylvestris: R407K (increase in Km for S-adenosyl-L-methionine and drop in kcat/Km) [White 1994]; Y233F (24-fold increase in the Km for S-adenosyl-L-methionine and no change in kcat) [White 1994]
Molecular weight in Malus sylvestris: 48000 Da (SDS-PAGE) [Yip 1990]; 100000 Da (crosslinking, gel filtration) [White 1994]; 48000 Da (immunoaffinity purification) [Yip 1991]
Cloning in Malus sylvestris: expression in Escherichia coli [White 1994]
Purification in Malus sylvestris: partial [Yip 1991]

Protein in Penicillium citrinum: AHU 8443 [Kakuta 2001]
Natural substrates and products in Penicillium citrinum: S-adenosyl-L-methionine -> 1-aminocyclopropane-1-carboxylate + methylthioadenosine [Kakuta 2001]; S-adenosyl-L-methionine; comment, then products: AHU 8443 1-aminocyclopropane-1-carboxylate + methylthioadenosine [Kakuta 2001]
Substrates and products in Penicillium citrinum: S-adenosyl-L-methionine -> 1-aminocyclopropane-1-carboxylate + methylthioadenosine [Kakuta 2001]; S-adenosyl-L-methionine -> AHU 8443 1-aminocyclopropane-1-carboxylate + methylthioadenosine [Kakuta 2001]
Subunits in Penicillium citrinum: dimer 2 * 48000, SDS-PAGE [Kakuta 2001]
Molecular weight in Penicillium citrinum: 48000 2 * 48000, SDS-PAGE [Kakuta 2001]; 96000 gel filtration [Kakuta 2001]
Cloning in Penicillium citrinum: expression in Escherichia coli and Saccharomyces cerevisiae [Kakuta 2001]
Purification in Penicillium citrinum: recombinant ACC synthase [Kakuta 2001]
Names used in Penicillium citrinum: ACC synthase [Kakuta 2001]
KM (mM) in Penicillium citrinum: 1.4 S-adenosyl-L-methionine pH 9.0, 30°C [Kakuta 2001]
Organism in Penicillium citrinum: AHU 8443 [Kakuta 2001]
kcat (1/s) in Penicillium citrinum: 0.75 S-adenosyl-L-methionine pH 9.0, 30°C [Kakuta 2001]
pH Optimum in Penicillium citrinum: 9.5 [Kakuta 2001]

Protein in Pseudotsuga menziesii: ACS2 (A2IA42), ACS3 (A2IA43), ACS4 (A2IA44) (ACS2 (A2IA42): Pseudotsuga menziesii, Pm, wild; ACS3 (A2IA43): Pseudotsuga menziesii, wild; ACS4 (A2IA44): Pseudotsuga menziesii, wild) [Ralph 2007]
Substrates and products in Pseudotsuga menziesii: S-adenosyl-L-methionine -> 1-aminocyclopropane-1-carboxylate + methylthioadenosine [Ralph 2007]
Source tissue in Pseudotsuga menziesii: bark (24 h after wounding) [Ralph 2007]
Molecular weight in Pseudotsuga menziesii: 58900 Da (predicted) [Ralph 2007]
pI in Pseudotsuga menziesii: 7.49 [Ralph 2007]
Cloning in Pseudotsuga menziesii: into Escherichia coli, pCR2.1-TOPO vector for sequencing [Ralph 2007]
Application in Pseudotsuga menziesii: agriculture (the enzyme regulates ethylene production in conifers, ethylene signalling induces chemical defenses against insects or pathogens) [Ralph 2007]
Names used in Pseudotsuga menziesii: 1-aminocyclopropane-1-carboxylate synthase [Ralph 2007]; ACS2 [Ralph 2007]; ACS3 [Ralph 2007]; ACS4 [Ralph 2007]; PmACS2 [Ralph 2007]; PmACS3 [Ralph 2007]; PmACS4 [Ralph 2007]; S-adenosyl-L-methionine methylthioadenosine-lyase [Ralph 2007]

Protein in Dendrobium hybrid cultivar: D1MF34 (Anna) [Nagtong 2010]
Cofactors in Dendrobium hybrid cultivar: pyridoxal 5'-phosphate [Nagtong 2010]
Source tissue in Dendrobium hybrid cultivar: flower [Nagtong 2010]; labellum [Nagtong 2010]; leaf (young leaf) [Nagtong 2010]; petal [Nagtong 2010]; plant pedicel [Nagtong 2010]; root [Nagtong 2010]; sepal [Nagtong 2010]; stigma [Nagtong 2010]
Subunits in Dendrobium hybrid cultivar: x * 48500, calculated [Nagtong 2010]
Molecular weight in Dendrobium hybrid cultivar: 48500 Da (x * 48500, calculated) [Nagtong 2010]
pI in Dendrobium hybrid cultivar: 5.84 (calculated) [Nagtong 2010]
Names used in Dendrobium hybrid cultivar: 1-aminocyclopropane-1-carboxylate synthase [Nagtong 2010]; S-adenosyl-L-methionine methylethioadenosine-lyase [Nagtong 2010]

Protein in Pinus taeda: ACS1 (Q06IN7), ACS1 (Q06IN6) (loblolly pine) [Barnes 2008]
Substrates and products in Pinus taeda: S-adenosyl-L-methionine -> 1-aminocyclopropane-1-carboxylate + methylthioadenosine [Barnes 2008]
Cofactors in Pinus taeda: pyridoxal 5'-phosphate [Barnes 2008]
Activators (+) in Pinus taeda: 3-indole acetic acid (induces gene expression at 1 mM) [Barnes 2008]; transcript levels of this ACC synthase gene increase rapidly in response to bending stress but return to near starting levels within 30 min [Barnes 2008]
Source tissue in Pinus taeda: bark [Barnes 2008]; fascicle [Barnes 2008]; needle [Barnes 2008]; plant candle (newly elongated internode shoots prior to needle elongation) [Barnes 2008]; root [Barnes 2008]; seedling [Barnes 2008]; xylem [Barnes 2008]
Names used in Pinus taeda: ACC synthase [Barnes 2008]

Protein in Lupinus albus: studied in [Jakubowicz 2002]
Natural substrates and products in Lupinus albus: S-adenosyl-L-methionine -> 1-aminocyclopropane-1-carboxylate + methylthioadenosine [Jakubowicz 2002]
Cofactors in Lupinus albus: pyridoxal 5'-phosphate [Jakubowicz 2002]
Subunits in Lupinus albus: x * 51000, isoenzymes ACS4 and ACS5 [Jakubowicz 2002]; x * 55000, iosenzymes ACS1 and ACS3 [Jakubowicz 2002]
Molecular weight in Lupinus albus: 51000 Da (x * 51000, isoenzymes ACS4 and ACS5) [Jakubowicz 2002]; 55000 Da (x * 55000, iosenzymes ACS1 and ACS3) [Jakubowicz 2002]
pI in Lupinus albus: 6.44 (isoenzyme ACS5) [Jakubowicz 2002]; 6.58 (isoenzyme ACS4) [Jakubowicz 2002]; 7.06 (isoenzyme ACS1) [Jakubowicz 2002]; 7.61 (isoenzyme ACS3) [Jakubowicz 2002]
Names used in Lupinus albus: ACS [Jakubowicz 2002]

Protein in Musa sp.: AAA group, Cavendish subgroup, cv. Grand Nain [Inaba 2007]
Substrates and products in Musa sp.: S-adenosyl-L-methionine -> 1-aminocyclopropane-1-carboxylate + methylthioadenosine [Inaba 2007]
Specific activity in Musa sp.: 0.000000003 µmol/min/mg (of the crude cell lysate of the peel at ripening day 2 after treatment with propylene and 1-methylcyclopropene) [Inaba 2007]; 0.000000013 µmol/min/mg (of the crude cell lysate of the peel at ripening day 2 after treatment with propylene) [Inaba 2007]; 0.000000025 µmol/min/mg (of the crude cell lysate of the pulp at ripening day 2 after treatment with propylene) [Inaba 2007]; 0.000000067 µmol/min/mg (of the crude cell lysate of the pulp at ripening day 2 after treatment with propylene and 1-methylcyclopropene) [Inaba 2007]
Source tissue in Musa sp.: fruit [Inaba 2007]
Cloning in Musa sp.: into Escherichia coli, pUC118 or pGEM-T Easy vector for sequencing [Inaba 2007]
Application in Musa sp.: food industry (1-aminocyclopropane-1-carboxylate synthase is the rate-limiting enzyme in ethylene biosynthesises, ethylene biosynthesis in ripening banana fruit is controlled differently in the pulp tissue and in the peel tissue, treatment with 1-methylcyclopropene, an ethylene action inhibitor, either induces or prevents 1-aminocyclopropane-1-carboxylate (ACC) synthase activity) [Inaba 2007]
Names used in Musa sp.: 1-aminocyclopropane-1-carboxylate synthase [Inaba 2007]; MA-ACS4 [Inaba 2007]; S-adenosyl-L-methionine methylthioadenosine-lyase [Inaba 2007]

Protein in Ipomoea nil: ACS1 (Q307X1) (isozyme ACS1; Japanese morning glory, formerly Pharbitis nil, cultivar Violet) [Frankowski 2009]
Substrates and products in Ipomoea nil: S-adenosyl-L-methionine -> 1-aminocyclopropane-1-carboxylate + methylthioadenosine [Frankowski 2009]
Cofactors in Ipomoea nil: pyridoxal 5'-phosphate [Frankowski 2009]
Activators (+) in Ipomoea nil: 3-indole acetic acid (3-indole acetic acid applied to the cotyledons of seedlings causes a clear increase of ACS mRNA) [Frankowski 2009]
Source tissue in Ipomoea nil: cotyledon [Frankowski 2009]; hypocotyl [Frankowski 2009]; petiole [Frankowski 2009]; root [Frankowski 2009]; shoot apex [Frankowski 2009]
Names used in Ipomoea nil: 1-aminocyclopropane carboxylic acid synthase [Frankowski 2009]; ACC synthase [Frankowski 2009]; ACS1 [Frankowski 2009]

Protein in Citrus sinensis: studied in [Jakubowicz 2002]
Natural substrates and products in Citrus sinensis: S-adenosyl-L-methionine -> 1-aminocyclopropane-1-carboxylate + methylthioadenosine [Jakubowicz 2002]
Cofactors in Citrus sinensis: pyridoxal 5'-phosphate [Jakubowicz 2002]
Subunits in Citrus sinensis: x * 53300, iosenzyme ACS2 [Jakubowicz 2002]; x * 54100, iosenzyme ACS1 [Jakubowicz 2002]
Molecular weight in Citrus sinensis: 53300 Da (x * 53300, iosenzyme ACS2) [Jakubowicz 2002]; 54100 Da (x * 54100, iosenzyme ACS1) [Jakubowicz 2002]
pI in Citrus sinensis: 6.63 (isoenzyme ACS1) [Jakubowicz 2002]; 6.72 (isoenzyme ACS2) [Jakubowicz 2002]
Names used in Citrus sinensis: ACS [Jakubowicz 2002]

Protein in Cicer arietinum: ACS (Q2EN04) [Gomez-Jimenez 2006]
Substrates and products in Cicer arietinum: S-adenosyl-L-methionine -> 1-aminocyclopropane-1-carboxylate + methylthioadenosine [Gomez-Jimenez 2006]
Specific activity in Cicer arietinum: 0.00000008 µmol/min/mg (at embryonic stage 6 in the crude cell lysate) [Gomez-Jimenez 2006]
Source tissue in Cicer arietinum: seed [Gomez-Jimenez 2006]
Cloning in Cicer arietinum: into plasmid pMOSblue-T [Gomez-Jimenez 2006]
Application in Cicer arietinum: agriculture (ethylene is produced in increasing amounts during the germination process, the embryonic axis is the main producer, the abundance of Ca-ACS1 mRNA was highest at the onset of embryogenesis (stage-1), middle (stages 36) and low desiccation stages and dry seed, the transcript levels of Ca-ACS1 does not correlate with ACS activity) [Gomez-Jimenez 2006]
Names used in Cicer arietinum: 1-aminocyclopropane-1-carboxylate synthase [Gomez-Jimenez 2006]; 1-aminocyclopropane-1-carboxylate synthase 4 [Gomez-Jimenez 2006]; Ca-ACS1 [Gomez-Jimenez 2006]; S-adenosyl-L-methionine methylthioadenosine-lyase [Gomez-Jimenez 2006]

Protein in Paeonia lactiflora: ACS (K0E1C1) (cv. Hongyanzhenghui, gene PlACS) [Zhao 2014]
Substrates and products in Paeonia lactiflora: S-adenosyl-L-methionine -> 1-aminocyclopropane-1-carboxylate + methylthioadenosine [Zhao 2014]
Function in Paeonia lactiflora: metabolism 1-aminocyclopropane-1-carboxylate synthase and 1-aminocyclopropane-1-carboxylate oxidase are key enzymes in the ethylene production [Zhao 2014]
Expression in Paeonia lactiflora: the enzyme expression might be induced by the developmental signal (up-regulated) [Zhao 2014]
Source tissue in Paeonia lactiflora: the enzyme expression levels in young tissues are higher than that in other tissues [Zhao 2014]; petal enzyme expression increases during petals development [Zhao 2014]
Post-translational modification in Paeonia lactiflora: glycoprotein the enzyme harbors an N-glycosylation site [Zhao 2014]
Cloning in Paeonia lactiflora: DNA and amino acid sequence determination and analysis, genomic structure, sequence comparions and phylogenetic analysis [Zhao 2014]
Names used in Paeonia lactiflora: ACC synthase [Zhao 2014]; ACS [Zhao 2014]

Protein in Diospyros kaki: Thunb. [Zheng 2005]
Substrates and products in Diospyros kaki: S-adenosyl-L-methionine -> 1-aminocyclopropane-1-carboxylate + methylthioadenosine [Zheng 2005]
Cofactors in Diospyros kaki: pyridoxal 5'-phosphate (KM: 430 nM. Activity without addition of pyridoxal 5'-phosphate is about one-eighth of the maximum activity in presence of pyridoxal 5'-phosphate) [Zheng 2005]
KM in Diospyros kaki: 0.01 mM for S-adenosyl-L-methionine (pH 8.5, 30°C) [Zheng 2005]
Source tissue in Diospyros kaki: fruit [Zheng 2005]
pH optimum in Diospyros kaki: 8.5 [Zheng 2005]
pH range in Diospyros kaki: 7.5-9.5 (pH 7.5: about 50% of maximal activity, pH 9.5: about 60% of maximal activity) [Zheng 2005]
Names used in Diospyros kaki: 1-aminocyclopropane-1-carboxylic acid synthase [Zheng 2005]; ACC synthase [Zheng 2005]

Protein in Cucumis sativus: studied in [Mathooko 1999]; CS-ACS3 (O82125) (L. var sativus cv Beit Alpha monoecious ffMM and gynoecious FFMM) [Knopf 2006]
Substrates and products in Cucumis sativus: S-adenosyl-L-methionine -> 1-aminocyclopropane-1-carboxylate + methylthioadenosine [Knopf 2006]
Source tissue in Cucumis sativus: leaf (plant growth apic, bud) [Knopf 2006]
Application in Cucumis sativus: agriculture (1-aminocyclopropane-1-carboxylate synthase is the rate-limiting enzyme in the ethylene biosynthetic pathway, which is the major plant hormone regulating female sex expression, an additional copy of the Cs-ACS1 gene is linked to the female locus, this female-specific Cs-ACS1G originates from a gene duplication between the branched-chain amino acid transaminase gene and Cs-ACS1 gene) [Knopf 2006]
Names used in Cucumis sativus: 1-aminocyclopropane-1-carboxylate synthase [Knopf 2006]; S-adenosyl-L-methionine methylthioadenosine-lyase [Knopf 2006]
Organism in Cucumis sativus: cucumber [Mathooko 1999]

Protein in Diospyros sp.: kaki, Thunb. cv.Saijo, persimmon fruit [Zheng 2006]
Substrates and products in Diospyros sp.: S-adenosyl-L-methionine -> 1-aminocyclopropane-1-carboxylate + methylthioadenosine [Zheng 2006]
Source tissue in Diospyros sp.: fruit [Zheng 2006]
Purification in Diospyros sp.: by treatment with polyethylene glycol and acetone [Zheng 2006]
Application in Diospyros sp.: food industry (wounding and pre-treatment with 1-methylcyclopropene promotes ethylene production by inducing expression of the ACC synthase, which accelerates persimmon fruit softening) [Zheng 2006]
Names used in Diospyros sp.: 1-aminocyclopropane-1-carboxylate synthase [Zheng 2006]; ACC synthase [Zheng 2006]; S-adenosyl-L-methionine methylthioadenosine-lyase [Zheng 2006]

Protein in Ananas comosus: studied in [Trusov 2006]
Substrates and products in Ananas comosus: S-adenosyl-L-methionine -> 1-aminocyclopropane-1-carboxylate + methylthioadenosine [Trusov 2006]
Purification in Ananas comosus: treatment with polyethylene glycol and acetone [Trusov 2006]
Application in Ananas comosus: food industry (silencing of the ACACS2 gene using genetic engineering techniques can be used to control natural flowering in commercial situations) [Trusov 2006]
Names used in Ananas comosus: 1-aminocyclopropane-1-carboxylate synthase [Trusov 2006]; ACACS2 gene [Trusov 2006]; ACC synthase [Trusov 2006]; S-adenosyl-L-methionine methylthioadenosine-lyase [Trusov 2006]

Protein in Cymbidium hybrid cultivar: CyACS1 (A0JBY6) (Ruby Eyes Golden Star and its mericlone mutant, non-high-temperature-induced necrosis (nhn) mutant that is tolerant of high temperatures) [Mita 2006]
Substrates and products in Cymbidium hybrid cultivar: S-adenosyl-L-methionine -> 1-aminocyclopropane-1-carboxylate + methylthioadenosine [Mita 2006]
Source tissue in Cymbidium hybrid cultivar: inflorescence [Mita 2006]
Application in Cymbidium hybrid cultivar: agriculture (expression of CyACS1 is involved in high-temperature induced necrosis of plant tissue) [Mita 2006]
Names used in Cymbidium hybrid cultivar: 1-aminocyclopropane-1-carboxylate synthase [Mita 2006]; 1-aminocyclopropane-1-carboxylate synthase 4 [Mita 2006]; CyACS1 [Mita 2006]; S-adenosyl-L-methionine methylthioadenosine-lyase [Mita 2006]

References:
[Cohen 1987] Cohen, E.; Kende, H. In vivo 1-aminocyclopropane-1-carboxylate synthase activity in internodes of deepwater rice (1987), Plant Physiol., 84, 282-286.
[Yip 1990] Yip, W.K.; Dong, J.G.; Kenny, J.W.; Thompson, G.A.; Yang, S.F. Characterization and sequencing of the active site of 1-aminocyclopropane-1-carboxylate synthase (1990), Proc. Natl. Acad. Sci. USA, 87, 7930-7934.
[White 1994] White, M.F.; Vasquez, J.; Yang, S.F.; Kirsch, J.F. Expression of apple 1-aminocyclopropane-1-carboxylate synthase in Escherichia coli: kinetic characterization of wild-type and active-site mutant forms (1994), Proc. Natl. Acad. Sci. USA, 91, 12428-12432.
[Yip 1991] Yip, W.K.; Dong, J.G.; Yang, S.F. Purification and characterization of 1-aminocyclopropane-1-carboxylate synthase form apple fruits (1991), Plant Physiol., 95, 251-257.
[Mathooko 1999] Mathooko, F.M.; Mwaniki, M.W.; Nakatsuka, A.; Shiomi, S.; Kubo, Y.; Inaba, A.; Nakamura, R. Expression characteristics of CS-ACS1, CS-ACS2 and CS-ACS3, three members of the 1-aminocyclopropane-1-carboxylate synthase gene family in cucumber (Cucumis sativus L.) fruit under carbon dioxide stress (1999), Plant Cell Physiol., 40, 164-172.
[Jakubowicz 2002] Jakubowicz, M. Structure, catalytic activity and evolutionary relationships of 1-aminocyclopropane-1-carboxylate synthase, the key enzyme of ethylene synthesis in higher plants (2002), Acta Biochim. Pol., 49, 757-774.
[Kakuta 2001] Kakuta, Y.; Igarashi, T.; Murakami, T.; Ito, H.; Matsui, H.; Honma, M. 1-Aminocyclopropane-1-carboxylate synthase of Penicillium citrinum: primary structure and expression in Escherichia coli and Saccharomyces cerevisiae (2001), Biosci. Biotechnol. Biochem., 65, 1511-1518.
[Zhou 2002] Zhou, Z.; de Almeida Engler, J.; Rouan, D.; Michiels, F.; Van Montagu, M.; Van Der Straeten, D. Tissue localization of a submergence-induced 1-aminocyclopropane-1-carboxylic acid synthase in rice (2002), Plant Physiol., 129, 72-84.
[Zheng 2005] Zheng, Q.L.; Nakatsuka, A.; Itamura, H. Extraction and characterization of 1-aminocyclopropane-1-carboxylic acid (ACC) synthase and ACC oxidase from wounded persimmon fruit (2005), J. Jpn. Soc. Hort. Sci., 74, 159-166.
[Knopf 2006] Knopf, R.R.; Trebitsh, T. The female-specific Cs-ACS1G gene of cucumber. A case of gene duplication and recombination between the non-sex-specific 1-aminocyclopropane-1-carboxylate synthase gene and a branched-chain amino acid transaminase gene (2006), Plant Cell Physiol., 47, 1217-1228.
[Yao 2007] Yao, Y.; Du, Y.; Jiang, L.; Liu, J.Y. Interaction between ACC synthase 1 and 14-3-3 proteins in rice: a new insight (2007), Biochemistry (Moscow), 72, 1003-1007.
[Zheng 2006] Zheng, Q.L.; Nakatsuka, A.; Itamura, H. Involvement of negative feedback regulation in wound-induced ethylene synthesis in Saijo persimmon (2006), J. Agric. Food Chem., 54, 5875-5879.
[Wang 2007] Wang, X.; Zhang, Y.; Zhang, J.; Cheng, C.; Guo, X. Molecular characterization of a transient expression gene encoding for 1-aminocyclopropane-1-carboxylate synthase in cotton (Gossypium hirsutum L.) (2007), J. Biochem. Mol. Biol., 40, 791-800.
[Trusov 2006] Trusov, Y.; Botella, J.R. Silencing of the ACC synthase gene ACACS2 causes delayed flowering in pineapple , Ananas comosus (L.) Merr. (2006), J. Exp. Bot., 57, 3953-3960.
[Inaba 2007] Inaba, A.; Liu, X.; Yokotani, N.; Yamane, M.; Lu, W.J.; Nakano, R.; Kubo, Y. Differential feedback regulation of ethylene biosynthesis in pulp and peel tissues of banana fruit (2007), J. Exp. Bot., 58, 1047-1057.
[Mita 2006] Mita, S.; Henmi, R.; Ohno, H. Enhanced expression of genes for ACC synthase, ACC oxidase, and NAC protein during high-temperature-induced necrosis of young inflorescences of Cymbidium (2006), Physiol. Plant., 128, 476-486.
[Gomez-Jimenez 2006] Gomez-Jimenez, M.C.; Matilla, A.J. Cloning of a cDNA-encoding ACC synthase and its mRNA expression during zygotic embryogenesis of chick-pea (Cicer arietinum L.) seeds (2006), Plant Growth Regul., 50, 101-110.
[Yangkhamman 2007] Yangkhamman, P.; Tanase, K.; Ichimura, K.; Fukai, S. Depression of enzyme activities and gene expression of ACC synthase and ACC oxidase in cut carnation flowers under high-temperature conditions (2007), Plant Growth Regul., 53, 155-162.
[Ralph 2007] Ralph, S.G.; Hudgins, J.W.; Jancsik, S.; Franceschi, V.R.; Bohlmann, J. Aminocyclopropane carboxylic acid synthase is a regulated step in ethylene-dependent induced conifer defense. Full-length cDNA cloning of a multigene family, differential constitutive, and wound- and insect-induced expression, and cellular and subcellular (2007), Plant Physiol., 143, 410-424.
[Barnes 2008] Barnes, J.R.; Lorenz, W.W.; Dean, J.F. Characterization of a 1-aminocyclopropane-1-carboxylate synthase gene from loblolly pine (Pinus taeda L.) (2008), Gene, 413, 18-31.
[Itai 2008] Itai, A.; Fujita, N. Identification of climacteric and nonclimacteric phenotypes of Asian pear cultivars by CAPS analysis of 1-aminocyclopropane-1-carboxylate synthase genes (2008), HortScience, 43, 119-121.
[Frankowski 2009] Frankowski, K.; Kesy, J.; Wojciechowski, W.; Kopcewicz, J. Light- and IAA-regulated ACC synthase gene (PnACS) from Pharbitis nil and its possible role in IAA-mediated flower inhibition (2009), J. Plant Physiol., 166, 192-202.
[Kim 2008] Kim, J.H.; Kim, H.S.; Lee, Y.H.; Kim, Y.S.; Oh, H.W.; Joung, H.; Chae, S.K.; Suh, K.H.; Jeon, J.H. Polyamine biosynthesis regulated by StARD expression plays an important role in potato wound periderm formation (2008), Plant Cell Physiol., 49, 1627-1632.
[Nagtong 2010] Nagtong, T.; Thanonkeo, S.; Klanrit, P.; Thanonkeo, P. Cloning and differential expression of 1-aminocyclopropane-1-carboxylate synthase gene in different floral tissues of Dendrobium anna flowers (2010), Afr. J. Biotechnol., 9, 2256-2266.
[Wang 2011] Wang, H.; Mei, W.; Qin, Y.; Zhu, Y. 1-Aminocyclopropane-1-carboxylic acid synthase 2 is phosphorylated by calcium-dependent protein kinase 1 during cotton fiber elongation (2011), Acta Biochim. Biophys. Sin., 43, 654-661.
[Zhao 2014] Zhao, D.; Tao, J.; Zhou, C.; Wang, S. Expression, cloning and characterization of ACC synthase and ACC oxidase genes in Paeonia lactiflora (2014), Int. J. Agric. Biol., 16, 777-782.
[Kosugi 2014] Kosugi, Y.; Matsuoka, A.; Higashi, A.; Toyohara, N.; Satoh, S. 2-Aminooxyisobutyric acid inhibits the in vitro activities of both 1-aminocyclopropane-1-carboxylate (ACC) synthase and ACC oxidase in ethylene biosynthetic pathway and prolongs vase life of cut carnation flowers (2014), J. Plant Biol., 57, 218-224.
[Shi 2014] Shi, H.Y.; Zhang, Y.X. Expression and regulation of pear 1-aminocyclopropane-1-carboxylic acid synthase gene (PpACS1a) during fruit ripening, under salicylic acid and indole-3-acetic acid treatment, and in diseased fruit (2014), Mol. Biol. Rep., 41, 4147-4154.
[Shi 2016a] Shi, H.; Zhang, Y. A pear 1-aminocyclopropane-1-carboxylate synthase gene preferentially expressed in leaves (2016), Acta Hortic., 1110, 113-120 .
[Zhu 2015] Zhu, J.H.; Xu, J.; Chang, W.J.; Zhang, Z.L. Isolation and molecular characterization of 1-aminocyclopropane-1-carboxylic acid synthase genes in Hevea brasiliensis (2015), Int. J. Mol. Sci., 16, 4136-4149 .